# Dexormaplatin (USAN/INN)
KEGG drug D03723

[Properties]
- Formula: 4Cl. Pt. C6H14N2
- Exact mass: 448.9559
- Mol weight: 451.08

[Efficacy]
- Antineoplastic, Cell growth inhibitor

[Targets]
- DNA

[Class]
- Antineoplastic
- DG01679  Platinum compound

[Classification]
- Drug groups > Antineoplastic > DG01679  Platinum compound

[Comment]
- Platinum compound
- DNA alkylator

[Cross-references]
- CAS: 96392-96-0
- PubChem: 47205888
- ChEBI: 85605
- LigandBox: D03723
